methacrylonitrile
Mus musculus, Comparative Toxicogenomics Database, MeSH C008385

Interactions in context:
- CYP2E1 protein results in increased metabolism of methacrylonitrile (PMID 10215687)
- [CYP2E1 protein results in increased metabolism of methacrylonitrile] which results in increased abundance of Cyanides (PMID 15893539)
